MNXR116398: (-)-beta-curcumene synthase

Reaction: diphosphate (MNXM11) + (-)-beta-curcumene (MNXM6000) = (2E,6E)-farnesyl diphosphate (MNXM1363833)
Mass and charge balanced.
Compounds:
- diphosphate (MNXM11; chebi:33019), HO7P2, charge -3, SMILES [H]OP(=O)([O-])OP(=O)([O-])[O-]
- (-)-beta-curcumene (MNXM6000; chebi:62760), C15H24, charge 0, SMILES CC(C)=CCC[C@@H](C)C1=CCC(C)=CC1
- (2E,6E)-farnesyl diphosphate (MNXM1363833; chebi:175763), C15H25O7P2, charge -3, SMILES CC(C)=CCC/C(C)=C/CC/C(C)=C/COP(=O)([O-])OP(=O)([O-])[O-]
EC numbers: 4.2.3; 4.3.2.-

The same reaction in each source database:
- MetaCyc RXN-10598: (2E,6E)-farnesyl diphosphate => diphosphate + (-)-beta-curcumene
- ModelSEED rxn20954 ((-)-beta-curcumene synthase; RXN-10598.c): Farnesyldiphosphate = PPi + H+ + (-)-beta-curcumene
